3-phosphoinositide biosynthesis (part 2 of 2)

Organism: Homo sapiens
Source: HumanCyc 17.1

Reaction steps (part 2 of 2):
7. a 1-phosphatidyl-1D-myo-inositol 4,5-bisphosphate + ATP => ADP + H+ + 1-phosphatidyl-1D-myo-inositol 3,4,5-trisphosphate (EC 2.7.1.153; 2.7.1.153-RXN)
   enzyme: phosphatidylinositol-4,5-bisphosphate 3-kinase, encoded by PIK3R3 + PIK3CB; evidence: experimental, PMID 11752399, 8246984, 11916960. Note: General Background The Class I PI 3-kinases, which can be subdivided into IA and IB, are known to be activated by receptors. Although they can phosphorylate a 1-phosphatidyl-1D-myo-inositol, a 1-phosphatidyl-1D-myo-inositol 4-phosphate, and a 1-phosphatidyl-1D-myo-inositol 4,5-bisphosphate in vitro, these enzymes utilize mainly a 1-phosphatidyl-1D-myo-inositol 4,5-bisphosphate as a substrate in vivo [PMID 1851250, 1319558]. The Class IA enzymes are heterodimers composed of a catalytic 110 kDa subunit and a regulatory 85 or 55 kDa subunit. Three distinct p110 subunits are associated with p85 regulatory subunits. They are known as p110α, p100β, and "p110δ. They are recruited to, and activated by receptors linked to tyrosine kinases through their regulatory subunits. Ligand stimulation of tyrosine kinase receptors results in phosphorylation of tyrosine residues in specific motifs on the receptor, which act as docking sites for the SH2 domains of the regulatory subunit [PMID 1707345]. Thus the regulatory subunits serve as adaptors and regulators, allowing translocation of the associated catalytic activity to lipid substrates at the membrane. The catalytic subunits can also be directly regulated by Ras [PMID 8052307].
   enzyme: Phosphatidylinositol-4,5-bisphosphate 3-kinase catalytic subunit gamma isoform, encoded by PIK3CG. Note: A cDNA encoding the phosphatidylinositol 3 kinase catalytic subunit p110γ was isolated, and the protein was expressed in Sf9 cells as a GST-fusion. The recombinant protein was purified and characterized [PMID 7624799]. The protein was clearly different from the class IA subunits, as it did not bind to p85 regulatory subunits. It was subsequently shown that p100γ is an important modulator of extracellular signals, including those elicited by E-cadherin-mediated cell-cell adhesion, which plays an important role in maintenance of the structural and functional integrity of epithelia [PMID 11756422]. In addition to its role in promoting assembly of adherens junctions, the protein is thought to play a pivotal role in the regulation of cytotoxicity in NK cells. The HS02818 gene is located in a commonly deleted segment of chromosome 7 previously identified in myeloid leukemias [PMID 11756194].
   enzyme: phosphatidylinositol-4,5-bisphosphate 3-kinase, encoded by PIK3R2 + PIK3CD; evidence: experimental, PMID 9113989. Note: General Background The Class I PI 3-kinases, which can be subdivided into IA and IB, are known to be activated by receptors. Although they can phosphorylate a 1-phosphatidyl-1D-myo-inositol, a 1-phosphatidyl-1D-myo-inositol 4-phosphate, and a 1-phosphatidyl-1D-myo-inositol 4,5-bisphosphate in vitro, these enzymes utilize mainly a 1-phosphatidyl-1D-myo-inositol 4,5-bisphosphate as a substrate in vivo [PMID 1851250, 1319558]. The Class IA enzymes are heterodimers composed of a catalytic 110 kDa subunit and a regulatory 85 or 55 kDa subunit. Three distinct p110 subunits are associated with p85 regulatory subunits. They are known as p110α, p100β, and "p110δ. They are recruited to, and activated by receptors linked to tyrosine kinases through their regulatory subunits. Ligand stimulation of tyrosine kinase receptors results in phosphorylation of tyrosine residues in specific motifs on the receptor, which act as docking sites for the SH2 domains of the regulatory subunit [PMID 1707345]. Thus the regulatory subunits serve as adaptors and regulators, allowing translocation of the associated catalytic activity to lipid substrates at the membrane. The catalytic subunits can also be directly regulated by Ras [PMID 8052307]. About This enzyme p110δ was expressed in insect cells as a GST fusion protein, with recombinant baculoviruses encoding the p85α, p85β or p55γ regulatory subunits. All three regulatory subunits efficiently copurified with the GST–p110δ protein from coinfected cells [PMID 9113989]. In addition, experiments using antibodies specific for p110δ found that both p85α and β were present in p110δ immunoprecipitates from different white blood cells (p55γ could not be tested because it is not produced in leukocytes) [PMID 9113989]. p85α and p85β immunoprecipitates blotted with antiserum against p110δ did not indicate a differential binding [PMID 9113989]. All of these findings suggest that both regulatory subunits bind to p110δ with similar affinity. GST–p110δ/p85α complex was used in an in vitro lipid kinase assay. HPLC analysis of the products showed that p110δ phosphorylates only at the D3 position of the inositol ring [PMID 9113989].
   enzyme: Phosphatidylinositol-4,5-bisphosphate 3-kinase catalytic subunit beta isoform, encoded by PIK3CB. Note: A cDNA encoding phosphatidylinositol 3 kinase catalytic subunit p110β has been cloned and expressed with an epitope tag. The recombinant protein had intrinsic PI 3-kinase activity and associated with the p85 regulatory subunit in intact cells [PMID 8246984]. Northern analysis demonstrated expression of the gene in all tissues and cell lines tested [PMID 8246984].
   enzyme: Phosphatidylinositol-4,5-bisphosphate 3-kinase catalytic subunit alpha isoform, encoded by PIK3CA. Note: phosphatidylinositol 3 kinase catalytic subunit p110α was the first catalytic subunit of phosphatidylinositol 3-kinase to be discovered. The the cDNA for the human enzyme has been cloned, sequenced, and localized to chromosome 3q21 [PMID 7713498]. The protein has been purified from rat liver [PMID 2174051], bovine brain [PMID 1322797] and human tissue [PMID 19036708]. The HS04527 gene has been implicated as an oncogene in ovarian cancer and squamous cell carcinoma [PMID 9916799, 11959846]
   enzyme: phosphatidylinositol-4,5-bisphosphate 3-kinase, encoded by PIK3R5 + PIK3CG; evidence: experimental, PMID 12507995. Note: The Class I PI 3-kinases, which can be subdivided into IA and IB, are known to be activated by receptors. Although they can phosphorylate a 1-phosphatidyl-1D-myo-inositol, a 1-phosphatidyl-1D-myo-inositol 4-phosphate, and a 1-phosphatidyl-1D-myo-inositol 4,5-bisphosphate in vitro, these enzymes utilize mainly a 1-phosphatidyl-1D-myo-inositol 4,5-bisphosphate as a substrate in vivo [PMID 1851250, 1319558]. The Class IB PI 3-kinase phosphatidylinositol 3 kinase catalytic subunit p110γ is associated with either a p101 or a p87 regulatory subunits (encoded by HS13887 and HS16294, respectively), which may link the kinase to serpentine receptors by the βγ subunits of heterotrimeric G-proteins and thus mediate p110γ activation [PMID 7624799]. Most of our knowledge about the physiological role of PI3Kγ is derived from the characterization of p110γ knockout mice, which show defects in chemoattractant-induced neutrophil migration and oxidative burst, thymocyte development [PMID 10669417, 10669418, 10669416, 12660731], macrophage and dendritic cell migration [PMID 15318168], and the GPCR-dependent autocrine amplification of FceRI-mediated mast cell degranulation [PMID 11911828]. In addition, characterization of these knockout mice revealed a role for the enzyme both in the regulation of myocardial contractility and in cardiac remodeling processes [PMID 15276015, 12297047].
   enzyme: phosphatidylinositol-4,5-bisphosphate 3-kinase, encoded by PIK3CG + PIK3R6; inhibited by wortmanin; evidence: experimental, PMID 16476736, 7624799. Note: The Class I PI 3-kinases, which can be subdivided into IA and IB, are known to be activated by receptors. Although they can phosphorylate a 1-phosphatidyl-1D-myo-inositol, a 1-phosphatidyl-1D-myo-inositol 4-phosphate, and a 1-phosphatidyl-1D-myo-inositol 4,5-bisphosphate in vitro, these enzymes utilize mainly a 1-phosphatidyl-1D-myo-inositol 4,5-bisphosphate as a substrate in vivo [PMID 1851250, 1319558]. The Class IB PI 3-kinase phosphatidylinositol 3 kinase catalytic subunit p110γ is associated with either a p101 or a p87 regulatory subunits (encoded by HS13887 and HS16294, respectively), which may link the kinase to serpentine receptors by the βγ subunits of heterotrimeric G-proteins and thus mediate p110γ activation [PMID 7624799]. Most of our knowledge about the physiological role of PI3Kγ is derived from the characterization of p110γ knockout mice, which show defects in chemoattractant-induced neutrophil migration and oxidative burst, thymocyte development [PMID 10669417, 10669418, 10669416, 12660731], macrophage and dendritic cell migration [PMID 15318168], and the GPCR-dependent autocrine amplification of FceRI-mediated mast cell degranulation [PMID 11911828]. In addition, characterization of these knockout mice revealed a role for the enzyme both in the regulation of myocardial contractility and in cardiac remodeling processes [PMID 15276015, 12297047].
   enzyme: phosphatidylinositol-4,5-bisphosphate 3-kinase, encoded by PIK3R1 + PIK3CA; inhibited by wortmanin; evidence: experimental, PMID 19036708. Note: General Background The Class I PI 3-kinases, which can be subdivided into IA and IB, are known to be activated by receptors. Although they can phosphorylate a 1-phosphatidyl-1D-myo-inositol, a 1-phosphatidyl-1D-myo-inositol 4-phosphate, and a 1-phosphatidyl-1D-myo-inositol 4,5-bisphosphate in vitro, these enzymes utilize mainly a 1-phosphatidyl-1D-myo-inositol 4,5-bisphosphate as a substrate in vivo [PMID 1851250, 1319558]. The Class IA enzymes are heterodimers composed of a catalytic 110 kDa subunit and a regulatory 85 or 55 kDa subunit. Three distinct p110 subunits are associated with p85 regulatory subunits. They are known as p110α, p100β, and "p110δ. They are recruited to, and activated by receptors linked to tyrosine kinases through their regulatory subunits. Ligand stimulation of tyrosine kinase receptors results in phosphorylation of tyrosine residues in specific motifs on the receptor, which act as docking sites for the SH2 domains of the regulatory subunit [PMID 1707345]. Thus the regulatory subunits serve as adaptors and regulators, allowing translocation of the associated catalytic activity to lipid substrates at the membrane. The catalytic subunits can also be directly regulated by Ras [PMID 8052307]. About This enzyme phosphatidylinositol 3-kinase class IA p110α/p85α has been purified from rat liver [PMID 2174051] and bovine brain [PMID 1322797]. Human p110α was expressed in insect cells as a GST fusion protein, with recombinant baculoviruses encoding the p85α, p85β or p55γ regulatory subunits. All three regulatory subunits efficiently copurified with the GST–p110α protein from coinfected cells [PMID 9113989]. A human phosphatidylinositol 3-kinase class IA p110α/p85α complex has been purified successfully using His-tagging [PMID 19036708]. In addition, experiments using antibodies specific for p110α found that both p85α and β were present in p110α immunoprecipitates from different white blood cells (p55γ could not be tested because it is not produced in leukocytes) [PMID 9113989]. p85α and p85β immunoprecipitates blotted with antiserum against p110α did not indicate a differential binding [PMID 9113989]. All of these findings suggest that all three regulatory subunits bind to p110α. The HS04527 gene is frequently mutated in human cancers [PMID 17561399, 17626883, 17877460]. Loss of cardiac p110α results in contractile dysfunction [PMID 19597047].
8. a 1-phosphatidyl-1D-myo-inositol 4-phosphate + ATP => a 1-phosphatidyl-1D-myo-inositol 3,4-bisphosphate + ADP + H+ (EC 2.7.1.154; 2.7.1.154-RXN)
   enzyme: phosphoinositide 3-kinase regulatory subunit p87, encoded by PIK3R6. Note: General Background The regulatory subunits of the PI 3-kinases influence the subcellular location, enzymatic activity, and stability of the associated catalytic subunit. The family of mammalian regulatory subunits of PI 3-kinase has been slowly expanding, and currently includes six members. Three of these bind to class IA catalytic subunits (known as p110α, p110β and p110δ) and are activated by receptor tyrosine kinases. Two others bind to the class IB catalytic unit p110γ, and are activated by G protein-coupled receptors (GPCRs), and one binds to the class III catalytic p100 subunit. The first member of the group was p85α (HS07270), which contains an N-terminal src-homology 3 (SH3) domain and two src-homology 2 (SH2) domains. Other members were discovered based on homology. p85β (HS02779) consists of similar structural domains to p85α but its amino acid sequence is only 62% identical. p55γ (HS04135) is composed of a unique 30-residue amino terminus followed by a proline-rich motif and two SH2 domains with significant sequence identify to those in p85. It contains no SH3 domain. Two types of regulatory subunits interact only with the class IB p110γ catalytic subunit. They consist of p101 (encoded by HS13887) and p87 (HS16294) [PMID 16476736]. Both of these subunits bind to both p110γ and heterodimeric GTPase βγ subunits and mediate activation of p110γ downstream of G protein-coupled receptors. The last known regulatory subunit is p150, encoded by HS03788, which associates only with the class III p100 catalytic subunit. About This Protein p87 appears to bind to p110γ with a slightly higher affinity and to Gβγ with a slightly lower affinity than does p101 [PMID 16476736]. In contrast to p101, p87 is highly expressed in heart and may therefore be crucial to p110γ" cardiac function. p87 and p101 are both expressed in dendritic cells, macrophages, and neutrophils, raising the possibility of regulatory subunit-dependent differences in PI3Kγ' signaling within the same cell type. p87 physically interacts with phosphodiesterase (PDE) 3B, suggesting that it mediates the interaction between p110γ and PDE3B, known to activate the later [PMID 16476736]. The cDNA was cloned and expressed in HEK293 cells transfected with p110γ.
   enzyme: phosphatidylinositol-4,5-bisphosphate 3-kinase, encoded by PIK3C2B; activated by Mg2+, Ca2+; inhibited by wortmanin; evidence: experimental, PMID 9830063. Note: General Background The enzymes responsible for the generation of 3' phosphoinositides have been assigned to three classes based on structural similarity, substrate specificity, and probable mechanism of activation [PMID 9247130]. So far, three classes have been defined in mammals. Class I is composed of heterodimeric enzymes, each containing one catalytic subunit, encoded by HS04527, HS00644, HS02818 or HS10353, and one regulatory subunit, encoded by HS07270, HS02779, HS04135, HS13887 or HS16294. Even though all class I enzymes can phosphorylate in vitro phosphatidylinositol, a 1-phosphatidyl-1D-myo-inositol 4-phosphate and a 1-phosphatidyl-1D-myo-inositol 4,5-bisphosphate, only the later is beleived to be the in vivo substrate (EC 2.7.1.153). Class II enzymes are monomeric proteins that are distinguished by a carboxy-terminal C2 (CalB) Ca2+-binding domain [PMID 9632630], and are encoded by HS00315, HS05725 and HS06583. They accept several types of substrates, and are the only mammalian enzyme thought to catalyze EC 2.7.1.154. Class III includes only one enzyme, a heterodimer composed of a catalytic subunit (encoded by HS01275) and a regulatory subunit (encoded by HS03788). The enzyme, which is a homolog of the yeast Vps34p protein, can only phosphorylate a 1-phosphatidyl-1D-myo-inositol (EC 2.7.1.137). About This Protein Like other type II enzymes, this protein contains a lipid kinase catalytic domain as well as a C-terminal C2 domain which act as calcium-dependent phospholipid binding motif that mediates translocation of proteins to membranes, and may also mediate protein-protein interactions. The cDNA encoding this enzyme was cloned and the enzyme expressed in mammalian and insect cells and purified [PMID 9144573, 9830063]. The enzyme only phosphorylates a 1-phosphatidyl-1D-myo-inositol and a 1-phosphatidyl-1D-myo-inositol 4-phosphate when the lipids are presented alone (in the presence of Mg2+ or.When a phosphatidylserine was present, phosphorylation of a 1-phosphatidyl-1D-myo-inositol 4,5-bisphosphate was also observed. Activity is sensitive to low nanomolar levels of the inhibitor wortmanin. The C2 domain of this protein was shown to bind phospholipids but not Ca2+, which suggests that this enzyme may function in a calcium-independent manner [PMID 9830063].
   enzyme: phosphatidylinositol-4,5-bisphosphate 3-kinase, encoded by PIK3C2G; evidence: computational, PMID 9247130. Note: General Background The enzymes responsible for the generation of 3' phosphoinositides have been assigned to three classes based on structural similarity, substrate specificity, and probable mechanism of activation [PMID 9247130]. So far, three classes have been defined in mammals. Class I is composed of heterodimeric enzymes, each containing one catalytic subunit, encoded by HS04527, HS00644, HS02818 or HS10353, and one regulatory subunit, encoded by HS07270, HS02779, HS04135, HS13887 or HS16294. Even though all class I enzymes can phosphorylate in vitro phosphatidylinositol, a 1-phosphatidyl-1D-myo-inositol 4-phosphate and a 1-phosphatidyl-1D-myo-inositol 4,5-bisphosphate, only the later is beleived to be the in vivo substrate (EC 2.7.1.153). Class II enzymes are monomeric proteins that are distinguished by a carboxy-terminal C2 (CalB) Ca2+-binding domain [PMID 9632630], and are encoded by HS00315, HS05725 and HS06583. They accept several types of substrates, and are the only mammalian enzyme thought to catalyze EC 2.7.1.154. Class III includes only one enzyme, a heterodimer composed of a catalytic subunit (encoded by HS01275) and a regulatory subunit (encoded by HS03788). The enzyme, which is a homolog of the yeast Vps34p protein, can only phosphorylate a 1-phosphatidyl-1D-myo-inositol (EC 2.7.1.137). About This Protein The cDNA encoding this protein has been isolated and sequenced. Based on sequence information, this protein contains a lipid kinase catalytic domain as well as a C-terminal C2 domain, a characteristic of class II PI3-kinases. However, the C2 domain of this enzyme lacks all five of the aspartate residues that have been implicated in Ca2+ binding [PMID 9878262]. The gene was mapped to chromosome 12 [PMID 9878262]. The biological function of this gene has not yet been determined, but a study has found significant association between certain SNPs in the HS06583 gene and type 2 diabetes [PMID 17991425].
   enzyme: Phosphatidylinositol-4-phosphate 3-kinase C2 domain-containing alpha polypeptide, encoded by PIK3C2A. Note: General Background The enzymes responsible for the generation of 3' phosphoinositides have been assigned to three classes based on structural similarity, substrate specificity, and probable mechanism of activation [PMID 9247130]. So far, three classes have been defined in mammals. Class I is composed of heterodimeric enzymes, each containing one catalytic subunit, encoded by HS04527, HS00644, HS02818 or HS10353, and one regulatory subunit, encoded by HS07270, HS02779, HS04135, HS13887 or HS16294. Even though all class I enzymes can phosphorylate in vitro phosphatidylinositol, a 1-phosphatidyl-1D-myo-inositol 4-phosphate and a 1-phosphatidyl-1D-myo-inositol 4,5-bisphosphate, only the later is beleived to be the in vivo substrate (EC 2.7.1.153). Class II enzymes are monomeric proteins that are distinguished by a carboxy-terminal C2 (CalB) Ca2+-binding domain [PMID 9632630], and are encoded by HS00315, HS05725 and HS06583. They accept several types of substrates, and are the only mammalian enzyme thought to catalyze EC 2.7.1.154. Class III includes only one enzyme, a heterodimer composed of a catalytic subunit (encoded by HS01275) and a regulatory subunit (encoded by HS03788). The enzyme, which is a homolog of the yeast Vps34p protein, can only phosphorylate a 1-phosphatidyl-1D-myo-inositol (EC 2.7.1.137). About This Protein The cDNA encoding this protein was isolated and expressed in insect cells, and the recombinant protein was purified and assayed [PMID 9337861]. Like other class II PI3-kinases, this protein contains a lipid kinase catalytic domain as well as a C-terminal C2 domain. C2 domains act as calcium-dependent phospholipid binding motifs that mediate translocation of proteins to membranes, and may also mediate protein-protein interactions. The enzyme only phosphorylates a 1-phosphatidyl-1D-myo-inositol and a 1-phosphatidyl-1D-myo-inositol 4-phosphate when the lipids are presented alone. When a phosphatidylserine was present, phosphorylation of a 1-phosphatidyl-1D-myo-inositol 4,5-bisphosphate was also observed [PMID 9337861]. Activity of this protein is not sensitive to nanomolar levels of the inhibitor wortmanin. It is activated by insulin [PMID 10329640] and may be involved in integrin-dependent signaling [PMID 12237112, 9603905]. The protein is concentrated in the trans-Golgi network and present in clathrin-coated vesicles [PMID 10766823]. The HS00315 gene was mapped to chromosome 11, and its exon/intron structure was determined [PMID 11306805].
   enzyme: Phosphoinositide 3-kinase regulatory subunit 5, encoded by PIK3R5. Note: TGeneral Background The regulatory subunits of the PI 3-kinases influence the subcellular location, enzymatic activity, and stability of the associated catalytic subunit. The family of mammalian regulatory subunits of PI 3-kinase has been slowly expanding, and currently includes six members. Three of these bind to class IA catalytic subunits (known as p110α, p110β and p110δ) and are activated by receptor tyrosine kinases. Two others bind to the class IB catalytic unit p110γ, and are activated by G protein-coupled receptors (GPCRs), and one binds to the class III catalytic p100 subunit. The first member of the group was p85α (HS07270), which contains an N-terminal src-homology 3 (SH3) domain and two src-homology 2 (SH2) domains. Other members were discovered based on homology. p85β (HS02779) consists of similar structural domains to p85α but its amino acid sequence is only 62% identical. p55γ (HS04135) is composed of a unique 30-residue amino terminus followed by a proline-rich motif and two SH2 domains with significant sequence identify to those in p85. It contains no SH3 domain. Two types of regulatory subunits interact only with the class IB p110γ catalytic subunit. They consist of p101 (encoded by HS13887) and p87 (HS16294) [PMID 16476736]. Both of these subunits bind to both p110γ and heterodimeric GTPase βγ subunits and mediate activation of p110γ downstream of G protein-coupled receptors. The last known regulatory subunit is p150, encoded by HS03788, which associates only with the class III p100 catalytic subunit. About This Protein The p101 regulatory subunit binds both p110γ and Gβγ [PMID 9094719]. p101 appears to be necessary for Gβγ-mediated activation of PI3Kγ in living cells. Using a heterologous reconstitution system, it has been shown that p101 binds to Gβγ subunits and thereby recruits p110γ to the plasma membrane [PMID 12507995].
   enzyme: phosphatidylinositol-4-phosphate 3-kinase, encoded by PIK3C2A; evidence: experimental, PMID 9337861. Note: General Background The enzymes responsible for the generation of 3' phosphoinositides have been assigned to three classes based on structural similarity, substrate specificity, and probable mechanism of activation [PMID 9247130]. So far, three classes have been defined in mammals. Class I is composed of heterodimeric enzymes, each containing one catalytic subunit, encoded by HS04527, HS00644, HS02818 or HS10353, and one regulatory subunit, encoded by HS07270, HS02779, HS04135, HS13887 or HS16294. Even though all class I enzymes can phosphorylate in vitro phosphatidylinositol, a 1-phosphatidyl-1D-myo-inositol 4-phosphate and a 1-phosphatidyl-1D-myo-inositol 4,5-bisphosphate, only the later is beleived to be the in vivo substrate (EC 2.7.1.153). Class II enzymes are monomeric proteins that are distinguished by a carboxy-terminal C2 (CalB) Ca2+-binding domain [PMID 9632630], and are encoded by HS00315, HS05725 and HS06583. They accept several types of substrates, and are the only mammalian enzyme thought to catalyze EC 2.7.1.154. Class III includes only one enzyme, a heterodimer composed of a catalytic subunit (encoded by HS01275) and a regulatory subunit (encoded by HS03788). The enzyme, which is a homolog of the yeast Vps34p protein, can only phosphorylate a 1-phosphatidyl-1D-myo-inositol (EC 2.7.1.137). About This Protein The cDNA encoding this protein was isolated and expressed in insect cells, and the recombinant protein was purified and assayed [PMID 9337861]. Like other class II PI3-kinases, this protein contains a lipid kinase catalytic domain as well as a C-terminal C2 domain. C2 domains act as calcium-dependent phospholipid binding motifs that mediate translocation of proteins to membranes, and may also mediate protein-protein interactions. The enzyme only phosphorylates a 1-phosphatidyl-1D-myo-inositol and a 1-phosphatidyl-1D-myo-inositol 4-phosphate when the lipids are presented alone. When a phosphatidylserine was present, phosphorylation of a 1-phosphatidyl-1D-myo-inositol 4,5-bisphosphate was also observed [PMID 9337861]. Activity of this protein is not sensitive to nanomolar levels of the inhibitor wortmanin. It is activated by insulin [PMID 10329640] and may be involved in integrin-dependent signaling [PMID 12237112, 9603905]. The protein is concentrated in the trans-Golgi network and present in clathrin-coated vesicles [PMID 10766823]. The HS00315 gene was mapped to chromosome 11, and its exon/intron structure was determined [PMID 11306805].
   follows step 5

Genes (27): CDIPT, PIK3C3, PIK3CG, PIK3R4, PIKFYVE, SACM1L, FIG4, PI4K2B, PI4K2A, PI4KA, PI4KB, PIP5K1C, PIP5K1B, PIP5KL1, PIP5K1A, PIP4K2B, PIK3R3, PIK3CB, PIK3R2, PIK3CD, PIK3CA, PIK3R5, PIK3R6, PIK3R1, PIK3C2B, PIK3C2G, PIK3C2A
